MNXR165020: reaction in the MetaNetX namespace

Reaction: NADH (MNXM10) + H(+) (MNXM1) + an oxidized [peroxiredoxin disulfide reductase] (MNXM743973) = a reduced [peroxiredoxin disulfide reductase] (MNXM744039) + NAD(+) (MNXM8)
Mass and charge balanced.

The same reaction in each source database:
- MetaCyc RXN-20691: an oxidized [peroxiredoxin disulfide reductase] + NADH + H+ <= a reduced [peroxiredoxin disulfide reductase] + NAD+
